A drug

Properties:
Formula: C19H15F3N4O3. C7H8O3S. H2O
Exact mass: 594.1396
Mol weight: 594.56

Efficacy:
Antibacterial, Nucleic acid biosynthesis inhibitor

Targets:
DNA gyrase
topoisomerase IV

Interactions:
Drug interaction

Class:
Antibacterial
DG01550  Quinolone
DG01549  Fluoroquinolone

The drug described above: Tosufloxacin tosylate hydrate (JP19)
KEGG drug D01996
Also called: Tosufloxacin tosilate; Ozex (TN); Tosuxacin (TN)

Classification:
Anatomical Therapeutic Chemical (ATC) classification > J ANTIINFECTIVES FOR SYSTEMIC USE > J01 ANTIBACTERIALS FOR SYSTEMIC USE > J01M QUINOLONE ANTIBACTERIALS > J01MA Fluoroquinolones > J01MA22 Tosufloxacin
Anatomical Therapeutic Chemical (ATC) classification > S SENSORY ORGANS > S01 OPHTHALMOLOGICALS > S01A ANTIINFECTIVES > S01AE Fluoroquinolones > S01AE09 Tosufloxacin
Therapeutic category of drugs in Japan > 1  Agents affecting nervous system and sensory organs > 13  Agents affecting sensory organs > 131  Ophthalmic agents > 1319  Others
Therapeutic category of drugs in Japan > 6  Agents against pathologic organisms and parasites > 62  Chemotherapeutics > 624  Synthetic antibacterials > 6241  Pyridonecarboxylic acids
Drug groups > Antibacterial > DG01550  Quinolone > DG01549  Fluoroquinolone > DG01217  Tosufloxacin
Drug classes > Antibacterial > DG01549  Fluoroquinolone
Antimicrobials > Antibacterials > Nucleic acid synthesis inhibitor > Fluoroquinolone
Drugs listed in the Japanese Pharmacopoeia > Chemicals

Comment:
Fluoroquinolones
Therapeutic category: 1319 6241
ATC code: J01MA22 S01AE09
Chemical structure group: DG01217
Product (DG01217): D01996<JP>

Cross-references:
PubChem: 7849058
ChEBI: 32248
LigandBox: D01996
